# TRIM6 (tripartite motif containing 6)

Organism: Homo sapiens
Source: CollecTRI2
Regulator class: candidate transcription cofactor
Content: signed links from curated resources and from text mining of abstracts (ExTRI2); counts in brackets are statements of an increase or a decrease

Activated targets (10):
- CCNB1 (cyclin B1): ExTRI2; PMID 10763761, 31992359
- FOXM1 (forkhead box M1): ExTRI2; PMID 37236551, 31992359
- IKBKE (inhibitor of nuclear factor kappa B kinase subunit epsilon): GOA; PMID 24882218
- MMP2 (matrix metallopeptidase 2): ExTRI2; PMID 10763761
- NANOG (Nanog homeobox): ExTRI2; PMID 22328504
- SNAI1 (snail family transcriptional repressor 1): ExTRI2; PMID 10763761
- STAT1 (signal transducer and activator of transcription 1): ExTRI2; PMID 31171760
- VAMP8 (vesicle associated membrane protein 8): ExTRI2; PMID 31694946
- VEGFA (vascular endothelial growth factor A): ExTRI2 (2 up, 1 down); PMID 37236551, 10763761
- YAP1 (Yes1 associated transcriptional regulator): ExTRI2; PMID 33728863

Repressed targets (2):
- MYC (MYC proto-oncogene, bHLH transcription factor): ExTRI2, GOA (1 up, 2 down); PMID 22328504, 10763761, 31992359
- SLC1A5 (solute carrier family 1 member 5): ExTRI2; PMID 36654781

Targets with no sign in the literature, given a positive sign by the database's default rules (2):
- BTG2 (BTG anti-proliferation factor 2): ExTRI2; PMID 31992359
- STAT3 (signal transducer and activator of transcription 3): ExTRI2; PMID 34589421
